PI3K signaling pathway.Notes: (A) Activation of receptor tyrosine kinase (RTK) by a ligand results in phosphorylation of the receptor and adaptor proteins
The crossroads of breast cancer progression: insights into the modulation of major signaling pathways. Fernando J Velloso, et al. Onco Targets Ther. 2017;10:5491-5524. PMC5701508, F2

The PI3K signaling pathway.Notes: (A) Activation of receptor tyrosine kinase (RTK) by a ligand results in phosphorylation of the receptor and adaptor proteins. The PI3K catalytic subunit phosphorylates PIP2 (PtdIns[4,5]–P2), generating PIP3 (PtdIns[3–5]–P3), which recruits Akt and PDKs to the plasma membrane. Akt can be phosphorylated and activated by both PIP3 and PDK1. Activated Akt modulates several transcription factors. (B) In breast cancer, mutations in several PI3K pathway members impact downstream functions, including gene expression.

Candidate Homo sapiens genes, from OCR of the figure and alias matching: PTEN, GAL, MDM2, PDK1, MTOR
